Organism: Arabidopsis thaliana
Category: Disease

Compounds and other labels in the diagram:
autoinducer 2; Homocysteine

Pathway: dasdas (PW060494)